Curated chemical-gene interactions, Comparative Toxicogenomics Database
Organism: Rattus norvegicus

Interactions in context:
- the compound inhibits the reaction [Glucose results in decreased secretion of INS1 protein] (PMID 29183753)
- the compound inhibits the reaction [TNF protein results in increased expression of NOS2 protein] (PMID 16754782)
- the compound inhibits the reaction [TNF protein results in decreased abundance of Cyclic GMP] (PMID 16754782)
- the compound inhibits the reaction [TNF protein results in increased abundance of Nitric Oxide] (PMID 16754782)

Effects on cell and tissue processes:
- the compound inhibits the reaction [Glucose results in increased voltage-gated potassium channel activity], in Pancreas, Insulin-Secreting Cells, Cells, Cultured (PMID 29183753)
- N-(2-(4-bromocinnamylamino)ethyl)-5-isoquinolinesulfonamide inhibits the reaction [the compound inhibits the reaction [Glucose results in increased voltage-gated potassium channel activity]], in Pancreas, Insulin-Secreting Cells, Cells, Cultured (PMID 29183753)

Compound: KMUP 1 (MeSH C439304)
